decursin
Mus musculus, Comparative Toxicogenomics Database, MeSH C101278

Decursin results in decreased activity of protein:
- Ache (PMID 12482674)

Interactions in context:
- [decursin co-treated with Tetradecanoylphorbol Acetate] results in increased expression of CAT protein (PMID 31351099)
- decursin inhibits the reaction [Tetradecanoylphorbol Acetate results in increased expression of CCL2 protein] (PMID 31351099)
- decursin inhibits the reaction [Tetradecanoylphorbol Acetate results in increased expression of CCL4 protein] (PMID 31351099)
- decursin inhibits the reaction [Tetradecanoylphorbol Acetate results in increased expression of CHUK protein] (PMID 31351099)
- decursin inhibits the reaction [Tetradecanoylphorbol Acetate results in increased expression of CXCL2 protein] (PMID 31351099)
- decursin inhibits the reaction [Tetradecanoylphorbol Acetate results in increased expression of ICAM1 protein] (PMID 31351099)
- decursin inhibits the reaction [Tetradecanoylphorbol Acetate results in increased expression of IFNG protein] (PMID 31351099)
- decursin inhibits the reaction [Tetradecanoylphorbol Acetate results in increased expression of IKBKG protein] (PMID 31351099)
- decursin inhibits the reaction [Tetradecanoylphorbol Acetate results in increased expression of IL1B protein] (PMID 31351099)
- decursin inhibits the reaction [Tetradecanoylphorbol Acetate results in increased expression of IL6 protein] (PMID 31351099)
- decursin inhibits the reaction [Tetradecanoylphorbol Acetate results in increased phosphorylation of MAPK1 protein] (PMID 31351099)
- decursin inhibits the reaction [Tetradecanoylphorbol Acetate results in increased phosphorylation of MAPK3 protein] (PMID 31351099)
- decursin inhibits the reaction [Tetradecanoylphorbol Acetate results in increased expression of NFKBIA protein] (PMID 31351099)
- decursin inhibits the reaction [Tetradecanoylphorbol Acetate results in increased expression of NOS1 protein] (PMID 31351099)
- decursin inhibits the reaction [Tetradecanoylphorbol Acetate results in increased expression of NOS2 protein] (PMID 31351099)
- decursin inhibits the reaction [Tetradecanoylphorbol Acetate results in increased expression of NOS3 protein] (PMID 31351099)
- decursin inhibits the reaction [Tetradecanoylphorbol Acetate results in increased expression of PTGS2 protein] (PMID 31351099)
- decursin inhibits the reaction [Tetradecanoylphorbol Acetate results in increased expression of RELA protein] (PMID 31351099)
- [decursin co-treated with Tetradecanoylphorbol Acetate] results in increased expression of SOD1 protein (PMID 31351099)
- [decursin co-treated with Tetradecanoylphorbol Acetate] results in increased expression of SOD2 protein (PMID 31351099)
- decursin inhibits the reaction [Tetradecanoylphorbol Acetate results in increased expression of TNF protein] (PMID 31351099)

Effects on cell and tissue processes:
- decursin inhibits the reaction [Streptozocin results in decreased cellular respiration], in Ganglia, Spinal, Neurons, Mitochondria (PMID 39299373)
- decursin inhibits the reaction [Streptozocin results in decreased citrate synthase activity], in Ganglia, Spinal, Neurons, Mitochondria (PMID 39299373)
- decursin inhibits the reaction [Streptozocin results in decreased cytochrome-c oxidase activity], in Ganglia, Spinal, Neurons, Mitochondria (PMID 39299373)
- coenzyme Q10 promotes the reaction [decursin inhibits the reaction [[Streptozocin results in increased sensory perception of pain] which results in increased detection of mechanical stimulus involved in sensory perception of pain]], in Foot (PMID 39299373)
- decursin inhibits the reaction [[Streptozocin results in increased sensory perception of pain] which results in increased detection of mechanical stimulus involved in sensory perception of pain], in Foot (PMID 39299373)
- Oligomycins inhibits the reaction [decursin inhibits the reaction [[Streptozocin results in increased sensory perception of pain] which results in increased detection of mechanical stimulus involved in sensory perception of pain]], in Foot (PMID 39299373)
- phenyl-N-tert-butylnitrone promotes the reaction [decursin inhibits the reaction [[Streptozocin results in increased sensory perception of pain] which results in increased detection of mechanical stimulus involved in sensory perception of pain]], in Foot (PMID 39299373)
- tert-Butylhydroperoxide inhibits the reaction [decursin inhibits the reaction [[Streptozocin results in increased sensory perception of pain] which results in increased detection of mechanical stimulus involved in sensory perception of pain]], in Foot (PMID 39299373)
- decursin inhibits the reaction [[Streptozocin results in increased detection of oxidative stress] which results in decreased activity of CAT protein], in Sciatic Nerve (PMID 39299373)
- decursin inhibits the reaction [[Streptozocin results in increased detection of oxidative stress] which results in decreased activity of CAT protein], in Ganglia, Spinal (PMID 39299373)
- decursin inhibits the reaction [[Streptozocin results in increased detection of oxidative stress] which results in decreased activity of CAT protein], in Spinal Cord (PMID 39299373)
- decursin inhibits the reaction [[Streptozocin results in increased detection of oxidative stress] which results in increased abundance of Hydrogen Peroxide], in Sciatic Nerve (PMID 39299373)
- decursin inhibits the reaction [[Streptozocin results in increased detection of oxidative stress] which results in increased abundance of Hydrogen Peroxide], in Ganglia, Spinal (PMID 39299373)
- decursin inhibits the reaction [[Streptozocin results in increased detection of oxidative stress] which results in increased abundance of Hydrogen Peroxide], in Spinal Cord (PMID 39299373)
- decursin inhibits the reaction [[Streptozocin results in increased detection of oxidative stress] which results in increased abundance of Malondialdehyde], in Sciatic Nerve (PMID 39299373)
- decursin inhibits the reaction [[Streptozocin results in increased detection of oxidative stress] which results in increased abundance of Malondialdehyde], in Ganglia, Spinal (PMID 39299373)
- decursin inhibits the reaction [[Streptozocin results in increased detection of oxidative stress] which results in increased abundance of Malondialdehyde], in Spinal Cord (PMID 39299373)
- coenzyme Q10 promotes the reaction [decursin inhibits the reaction [[Streptozocin results in increased sensory perception of pain] which results in increased detection of temperature stimulus involved in sensory perception of pain]], in Foot (PMID 39299373)
- decursin inhibits the reaction [[Streptozocin results in increased sensory perception of pain] which results in increased detection of temperature stimulus involved in sensory perception of pain], in Foot (PMID 39299373)
- Oligomycins inhibits the reaction [decursin inhibits the reaction [[Streptozocin results in increased sensory perception of pain] which results in increased detection of temperature stimulus involved in sensory perception of pain]], in Foot (PMID 39299373)
- phenyl-N-tert-butylnitrone promotes the reaction [decursin inhibits the reaction [[Streptozocin results in increased sensory perception of pain] which results in increased detection of temperature stimulus involved in sensory perception of pain]], in Foot (PMID 39299373)
- tert-Butylhydroperoxide inhibits the reaction [decursin inhibits the reaction [[Streptozocin results in increased sensory perception of pain] which results in increased detection of temperature stimulus involved in sensory perception of pain]], in Foot (PMID 39299373)
- decursin inhibits the reaction [Tetradecanoylphorbol Acetate results in increased inflammatory response], in Ear (PMID 31351099)
- decursin inhibits the reaction [[Tetradecanoylphorbol Acetate results in increased lipid catabolic process] which results in increased abundance of Malondialdehyde], in Ear (PMID 31351099)
- decursin inhibits the reaction [[Streptozocin results in increased lipid oxidation] which results in increased abundance of Malondialdehyde], in Sciatic Nerve (PMID 39299373)
- decursin inhibits the reaction [[Streptozocin results in increased lipid oxidation] which results in increased abundance of Malondialdehyde], in Ganglia, Spinal (PMID 39299373)
- decursin inhibits the reaction [[Streptozocin results in increased lipid oxidation] which results in increased abundance of Malondialdehyde], in Spinal Cord (PMID 39299373)
- decursin inhibits the reaction [Tetradecanoylphorbol Acetate results in increased macrophage activation], in RAW 264.7 Cells (PMID 31351099)
- decursin inhibits the reaction [Streptozocin results in decreased NADH dehydrogenase activity], in Ganglia, Spinal, Neurons, Mitochondria (PMID 39299373)
- decursin inhibits the reaction [Tetradecanoylphorbol Acetate results in increased nitric oxide biosynthetic process], in Ear (PMID 31351099)
- decursin inhibits the reaction [[Tetradecanoylphorbol Acetate results in increased prostaglandin biosynthetic process] which results in increased abundance of Dinoprostone], in Ear (PMID 31351099)
- decursin inhibits the reaction [Tetradecanoylphorbol Acetate results in increased reactive oxygen species biosynthetic process], in Ear (PMID 31351099)
- decursin inhibits the reaction [[Streptozocin affects reactive oxygen species metabolic process] which results in increased abundance of Hydrogen Peroxide], in Sciatic Nerve (PMID 39299373)
- decursin inhibits the reaction [[Streptozocin affects reactive oxygen species metabolic process] which results in increased abundance of Hydrogen Peroxide], in Ganglia, Spinal (PMID 39299373)
- decursin inhibits the reaction [[Streptozocin affects reactive oxygen species metabolic process] which results in increased abundance of Hydrogen Peroxide], in Spinal Cord (PMID 39299373)
- decursin inhibits the reaction [Streptozocin results in decreased transmission of nerve impulse], in Sciatic Nerve (PMID 39299373)
